SynGO synapse annotation of Pclo
Organism: Rattus norvegicus
Type: Gene Ontology causal activity model
Rationale: Localizing Piccolo/Aczonin using multiple antibodies covering the entire length of Piccolo/Aczonin by Immunogold technology to the active zone of cerebellar synapses. The paper describes the orientation relative to the synaptic membrane and compares it to the localization of other proteins including Bassoon, ELKS/CAST, RIM and Munc13. Supporting evidence shows the localization of the protein to other glutamatergic synapses in the hippocampus as well as retinal photoreceptor ribbon synapses.. Experimental description: Adult Sprague-Dawley rats were deeply anesthetized and fixed by transcardiac perfusion. p. 8 of 10

Annotated activities:
1. activity of Pclo [PMID 21712437]
   occurs in: presynaptic active zone cytoplasmic component (part of parallel fiber to Purkinje cell synapse) [PMID 21712437]
2. activity of Pclo [PMID 21712437]
   occurs in: presynaptic active zone cytoplasmic component (part of glutamatergic synapse (part of cerebellum)) [PMID 21712437]
3. activity of Pclo [PMID 21712437]
   occurs in: presynaptic active zone cytoplasmic component (part of glutamatergic synapse (part of retina)) [PMID 21712437]

Gene products: Pclo